Reaction class: S0-S2a:C1b-*:C1a+C1b-C1a+C1b
KEGG reaction class RC00021 (atom-type changes at the reaction centre, the different atoms and the matched atoms)

Substrate-product pairs:
L-Methionine / (R)-S-Adenosyl-L-methionine
5'-Methylthioadenosine / S-Adenosylmethioninamine
S-Adenosyl-L-methionine / 5'-Methylthioadenosine
S-Adenosyl-L-methionine / L-Methionine

Reactions:
(R)-S-Adenosyl-L-methionine + H2O <=> Adenosine + L-Methionine (R12098)
S-Adenosylmethioninamine + Norspermine <=> 5'-Methylthioadenosine + Caldopentamine + H+ (R11089)
p-Coumaroyl-CoA + S-Adenosyl-L-methionine <=> CoA + 5'-Methylthioadenosine + N-(4-Coumaroyl)-L-homoserine lactone (R10529)
2 S-Adenosylmethioninamine + Spermidine <=> 2 5'-Methylthioadenosine + N4-Bis(aminopropyl)spermidine (R11154)
S-Adenosyl-L-methionine + 3-[(1-Carboxyvinyl)oxy]benzoate + H2O <=> 6-Amino-6-deoxyfutalosine + L-Methionine + HCO3- (R10667)
S-Adenosylmethioninamine + Putrescine <=> 5'-Methylthioadenosine + Spermidine (R01920)
S-Adenosylmethioninamine + N4-Aminopropylspermidine <=> 5'-Methylthioadenosine + N4-Bis(aminopropyl)spermidine (R11160)
S-Adenosyl-L-methionine <=> L-Homoserine lactone + 5'-Methylthioadenosine (R13107)
Acyl-[acyl-carrier protein] + S-Adenosyl-L-methionine <=> Acyl-carrier protein + 5'-Methylthioadenosine + N-Acyl-L-homoserine lactone (R08940)
L-Tyrosine + S-Adenosyl-L-methionine + Reduced acceptor <=> Iminoglycine + 4-Cresol + 5'-Deoxyadenosine + L-Methionine + Acceptor (R10246)
S-Adenosyl-L-methionine + Nocardicin E <=> 5'-Methylthioadenosine + Isonocardicin A (R03072)
tRNA containing 6-isopentenyladenosine + Sulfur donor + S-Adenosyl-L-methionine <=> 2-Thio-N6-dimethylallyladenine in tRNA + L-Methionine + 5'-Deoxyadenosine (R10646)
S-Adenosyl-L-methionine + Fluoride <=> 5'-Deoxy-5'-fluoroadenosine + L-Methionine (R09637)
[Protein]-N6-(octanoyl)-L-lysine + [Fe-S] cluster scaffold protein carrying a [4Fe-4S]2+ cluster + 2 S-Adenosyl-L-methionine + 2 Reduced [2Fe-2S] ferredoxin + 8 H+ <=> [Protein]-N6-[(R)-dihydrolipoyl]-L-lysine + [Fe-S] cluster scaffold protein + 2 Hydrogen sulfide + 4 Fe2+ + 2 L-Methionine + 2 5'-Deoxyadenosine + 2 Oxidized [2Fe-2S] ferredoxin (R07767)
Coproporphyrinogen III + 2 S-Adenosyl-L-methionine <=> Protoporphyrinogen IX + 2 CO2 + 2 L-Methionine + 2 5'-Deoxyadenosine (R06895)
2-Deoxy-scyllo-inosamine + S-Adenosyl-L-methionine <=> 3-Amino-2,3-dideoxy-scyllo-inosose + L-Methionine + 5'-Deoxyadenosine (R08893)
N-Acetyldemethylphosphinothricin tripeptide + Methylcobalamin + S-Adenosyl-L-methionine + H+ + e- <=> N-Acetylbialaphos + Cob(II)alamin + 5'-Deoxyadenosine + L-Methionine (R08875)
N-Acetyldemethylphosphinothricin + Methylcobalamin + S-Adenosyl-L-methionine + H+ + e- <=> N-Acetylphosphinothricin + Cob(II)alamin + 5'-Deoxyadenosine + L-Methionine (R08873)
Dethiobiotin + Sulfur donor + 2 S-Adenosyl-L-methionine + 2 e- + 2 H+ <=> Biotin + 2 L-Methionine + 2 5'-Deoxyadenosine (R01078)
dTDP-4-amino-4,6-dideoxy-D-glucose + S-Adenosyl-L-methionine + Reduced acceptor <=> dTDP-3-oxo-4,6-dideoxy-D-glucose + Ammonia + L-Methionine + 5'-Deoxyadenosine + Acceptor (R08583)
S-Adenosylmethioninamine + Cadaverine <=> 5'-Methylthioadenosine + Aminopropylcadaverine (R08359)
S-Adenosylmethioninamine + Spermidine <=> 5'-Methylthioadenosine + Thermospermine + H+ (R09531)
Aminoimidazole ribotide + S-Adenosyl-L-methionine <=> 4-Amino-2-methyl-5-(phosphooxymethyl)pyrimidine + 5'-Deoxyadenosine + L-Methionine + Formate + CO (R03472)
S-Adenosyl-L-methionine + N6-(Delta2-Isopentenyl)-adenine <=> 5'-Methylthioadenosine + Discadenine (R03726)
S-Adenosylmethioninamine + 1,3-Diaminopropane <=> 5'-Methylthioadenosine + Norspermidine + H+ (R03271)
Orthophosphate + Diphosphate + S-Adenosyl-L-methionine <=> ATP + L-Methionine + H2O (R00177)
S-Adenosylmethioninamine + Norspermidine <=> 5'-Methylthioadenosine + Norspermine + H+ (R11088)
S-Adenosylmethioninamine + Spermidine <=> 5'-Methylthioadenosine + Spermine (R02869)
3-Methylbutanoyl-CoA + S-Adenosyl-L-methionine <=> CoA + 5'-Methylthioadenosine + N-Isovaleryl-L-homoserine lactone (R10526)
S-Adenosyl-L-methionine <=> 1-Aminocyclopropane-1-carboxylate + 5'-Methylthioadenosine (R00179)
S-Adenosyl-L-methionine + 4-Demethylwyosine in tRNA(Phe) <=> 5'-Methylthioadenosine + 7-[(3S)-3-Amino-3-carboxypropyl]-4-demethylwyosine in tRNA(Phe) (R10611)
S-Adenosyl-L-methionine + tRNA uridine <=> 5'-Methylthioadenosine + 3-[(3S)-3-Amino-3-carboxypropyl]-uridine in tRNA (R03019)
1,2-Diacyl-sn-glycerol + S-Adenosyl-L-methionine <=> Diacylglycerylhomoserine + 5'-Methylthioadenosine (R09072)
S-Adenosyl-L-methionine + Cl- <=> 5-Deoxy-5-chloroadenosine + L-Methionine (R09639)
Diploptene + S-Adenosyl-L-methionine + Reduced acceptor <=> Adenosylhopane + L-Methionine + Acceptor (R11112)
Butyryl-[acp] + S-Adenosyl-L-methionine <=> Acyl-carrier protein + 5'-Methylthioadenosine + N-Butyryl-L-homoserine lactone (R08939)
S-Adenosyl-L-methionine + Nocardicin G <=> 5'-Methylthioadenosine + Isonocardicin C (R10881)
S-Adenosyl-L-methionine + Dihydroflavodoxin + Protein glycine <=> 5'-Deoxyadenosine + L-Methionine + Flavodoxin semiquinone + Protein glycin-2-yl radical (R04710)
N1-Methylguanine in tRNA(Phe) + Pyruvate + S-Adenosyl-L-methionine <=> 4-Demethylwyosine in tRNA(Phe) + L-Methionine + 5'-Deoxyadenosine + CO2 + H2O (R10552)
N6-L-Threonylcarbamoyladenine in tRNA + Sulfur donor + S-Adenosyl-L-methionine <=> 2-Thio-N6-L-threonylcarbamoyladenine in tRNA + L-Methionine + 5'-Deoxyadenosine (R10650)
N6-L-Threonylcarbamoyladenine in tRNA + Sulfur donor + 2 S-Adenosyl-L-methionine <=> 2-Methylthio-N6-L-threonylcarbamoyladenine in tRNA + S-Adenosyl-L-homocysteine + L-Methionine + 5'-Deoxyadenosine (R10649)
[Ribosomal protein uS12]-L-aspartate + Sulfur donor + 2 S-Adenosyl-L-methionine + Reduced acceptor <=> [Ribosomal protein uS12]-3-methylthioaspartate + S-Adenosyl-L-homocysteine + L-Methionine + 5'-Deoxyadenosine + Acceptor (R10652)
tRNA containing 6-isopentenyladenosine + Sulfur donor + 2 S-Adenosyl-L-methionine <=> 2-Methylthio-N6-dimethylallyladenine in tRNA + S-Adenosyl-L-homocysteine + L-Methionine + 5'-Deoxyadenosine (R10645)
S-Adenosylmethioninamine + Agmatine <=> 5'-Methylthioadenosine + N1-(3-Aminopropyl)agmatine (R10338)
2-Hydroxyethylphosphonate + Methylcobalamin + S-Adenosyl-L-methionine + H+ + e- <=> (S)-2-Hydroxypropylphosphonate + Cob(II)alamin + 5'-Deoxyadenosine + L-Methionine (R08862)
S-Adenosylmethioninamine + Spermidine <=> 5'-Methylthioadenosine + N4-Aminopropylspermidine (R11159)
3 S-Adenosyl-L-methionine <=> 3 5'-Methylthioadenosine + Nicotianamine (R00075)
S-Adenosyl-L-methionine + L-Histidine-[translation elongation factor 2] <=> 5'-Methylthioadenosine + Peptide 2-(3-carboxy-3-aminopropyl)-L-histidine (R10455)
[Ribosomal protein S12]-L-aspartate + Sulfur donor + S-Adenosyl-L-methionine <=> [Ribosomal protein S12]-3-thioaspartate + L-Methionine + 5'-Deoxyadenosine (R10653)
S-Adenosyl-L-methionine <=> 5'-Methylthioadenosine + Homoserine lactone (R00180)
S-Adenosyl-L-methionine + H2O <=> 5'-Methylthioadenosine + L-Homoserine (R00175)

Pathways:
Cysteine and methionine metabolism (rn00270)
One carbon pool by folate (rn00670)
Zeatin biosynthesis (rn00908)
Biosynthesis of various plant secondary metabolites (rn00999)
Metabolic pathways (rn01100)
Biosynthesis of secondary metabolites (rn01110)
Biosynthesis of amino acids (rn01230)
Biosynthesis of cofactors (rn01240)

Orthologs:
S-adenosylmethionine synthetase [EC:2.5.1.6] (K00789)
spermidine synthase [EC:2.5.1.16] (K00797)
spermine synthase [EC:2.5.1.22] (K00802)
1-aminocyclopropane-1-carboxylate synthase [EC:4.4.1.14] (K01762)
nicotianamine synthase [EC:2.5.1.43] (K05953)
2-(3-amino-3-carboxypropyl)histidine synthase [EC:2.5.1.108] (K07561)
acyl homoserine lactone synthase [EC:2.3.1.184] (K13060)
acyl homoserine lactone synthase [EC:2.3.1.184] (K13061)
acyl homoserine lactone synthase [EC:2.3.1.184] (K13062)
betaine lipid synthase (K13621)
S-adenosylmethionine-diacylglycerol 3-amino-3-carboxypropyl transferase (K13622)
aminodeoxyfutalosine synthase [EC:2.5.1.120] (K18285)
isonocardicin synthase [EC:2.5.1.38] (K19104)
acyl homoserine lactone synthase [EC:2.3.1.184] (K20248)
acyl homoserine lactone synthase [EC:2.3.1.184] (K20249)
acyl homoserine lactone synthase [EC:2.3.1.184] (K20250)
1-aminocyclopropane-1-carboxylate synthase 1/2/6 [EC:4.4.1.14] (K20772)
S-adenosyl-L-methionine hydrolase (adenosine-forming) [EC:3.13.2.3] (K22205)
acyl homoserine lactone synthase [EC:2.3.1.184] (K22954)
acyl homoserine lactone synthase [EC:2.3.1.184] (K22955)
acyl homoserine lactone synthase [EC:2.3.1.184] (K22956)
acyl homoserine lactone synthase [EC:2.3.1.184] (K22957)
acyl homoserine lactone synthase [EC:2.3.1.184] (K22968)
spermidine synthase / saccharopine dehydrogenase (NADP+, L-glutamate-forming) [EC:2.5.1.16 1.5.1.10] (K24034)
